One subsystem of OptFlux repository model iVW583, a genome-scale metabolic model of an organism that the file does not name: 3 reactions and 2 genes.

1. 5-dehydro-4-deoxyglucarate dehydratase, EC 4.2.1.41
   CO2 + DIOXOPENTANOATE <=> 5D4DGLUCARATE  (cytoplasm)
   Genes: Contig1415.orf2

2. glucarate dehydratase, EC 4.2.1.40
   5D4DGLUCARATE <=> GLUCARATE  (cytoplasm)
   Genes: Contig1415.orf3

3. glucarate dehydratase, EC 4.2.1.40
   2D3DGLUCARATE <=> GLUCARATE  (cytoplasm)
   Genes: Contig1415.orf3

Genes: Contig1415.orf2, Contig1415.orf3

Subsystem: Ascorbate and aldarate metabolism